Myom2 (MGI:MGI:1328358)
Organism: Mus musculus
Type: Gene Ontology causal activity model

Annotated activities:
- Myom2 acts causally upstream of or within muscle contraction [PMID 8618961]
- Myom2 has structural constituent of cytoskeleton [PMID 8618961]
Other statements:
- Myom2 (located in M band) [PMID 20215401]
- Myom2 (located in cytoskeleton) [PMID 8618961]